# Fads2, fatty acid desaturase 2 (Rattus norvegicus)

Lipid-related gene in the LIPID MAPS Proteome Database (LMP012781). Gene ID 83512. UniProt Q9Z122.

Synonyms: Fadsd6;
Alternate names: fatty acid desaturase 2; D6D; delta-6 desaturase; delta(6) desaturase; fatty acid desaturase 6; delta-6 fatty acid desaturase; delta(6) fatty acid desaturase;
Map Location: 1q43
EC Number: 1.14.19.-
Function: Component of a lipid metabolic pathway that catalyzes biosynthesis of highly unsaturated fatty acids (HUFA) from precursor essential polyunsaturated fatty acids (PUFA) linoleic acid (LA) (18:2n-6) and alpha-linolenic acid (ALA) (18:3n-3). Catalyzes the first and rate limiting step in this pathway which is the desaturation of LA (18:2n-6) and ALA (18:3n-3) into gamma- linoleic acid (GLA) (18:3n-6) and stearidonic acid (18:4n-3) respectively and other desaturation steps. Highly unsaturated fatty acids (HUFA) play pivotal roles in many biological functions. {ECO:0000269 PubMed:10049752, ECO:0000269 PubMed:14563830, ECO:0000269 PubMed:22216341}.
Induction: Inhibited by a shortage of insulin and an increase of glucagon
Pathway: Lipid metabolism; polyunsaturated fatty acid biosynthesis.
Similarity: Belongs to the fatty acid desaturase family
Similarity: Contains 1 cytochrome b5 heme-binding domain
Subcellular Location: Endoplasmic reticulum membrane; Multi-pass membrane protein.
Tissue Specificity: Highest activity is found in the liver and adrenals followed by the testes and other organs, absent in adipose tissue
KEGG pathways: alpha-Linolenic acid metabolism; Biosynthesis of unsaturated fatty acids; Fatty acid metabolism; PPAR signaling pathway
Reactome pathways: alpha-linolenic acid (ALA) metabolism; alpha-linolenic (omega3) and linoleic (omega6) acid metabolism; Linoleic acid (LA) metabolism; Metabolism; Metabolism of lipids and lipoproteins
GO function: heme binding (IEA); iron ion binding (IEA); stearoyl-CoA 9-desaturase activity (TAS)
GO process: unsaturated fatty acid biosynthetic process (IEA); very long-chain fatty acid biosynthetic process (TAS)
GO component: endoplasmic reticulum membrane (TAS); integral component of membrane (IEA)
Domains: Cytochrome b5-like heme/steroid binding domain; Fatty acid desaturase, type 1; Fatty acid/sphingolipid desaturase